Organism: Koribacter versatilis (strain Ellin345)

Sub-pathway: (R)-pantoate from 3-methyl-2-oxobutanoate
Step 1 of 2: 3-methyl-2-oxobutanoate hydroxymethyltransferase, gene panB (Acid345_4746), UniProt Q1IHA5, EC 2.1.2.11
  (6R)-5,10-methylene-5,6,7,8-tetrahydrofolate + 3-methyl-2-oxobutanoate + H2O = 2-dehydropantoate + (6S)-5,6,7,8-tetrahydrofolate [RHEA:11824]
  Cofactors: Mg(2+)
  Location: Cytoplasm
  Function: Catalyzes the reversible reaction in which hydroxymethyl group from 5,10-methylenetetrahydrofolate is transferred onto alpha-ketoisovalerate to form ketopantoate.
  Evidence for the pathway: by sequence model

Sub-pathway: (R)-pantothenate from (R)-pantoate and beta-alanine
Step 1 of 1: Pantothenate synthetase, gene panC (Acid345_4743), UniProt Q1IHA8, EC 6.3.2.1
  (R)-pantoate + beta-alanine + ATP = (R)-pantothenate + AMP + diphosphate + H(+) [RHEA:10912]
  Location: Cytoplasm
  Evidence for the pathway: by sequence model

Pathway: (R)-pantothenate biosynthesis (cofactor biosynthesis) in Koribacter versatilis (strain Ellin345).
